Complex: TMEM219-Interleukin-13 decoy-receptor-ligand alpha 2 complex
Organism: Homo sapiens
Complex Portal accession: CPX-847
Also called: IL13-TMEM219-IL13RA2 complex; Interleukin-13 decoy-receptor complex; IL13-IGFBP-3R-IL13RA2 complex
Assembly: Heterotrimer

Transmembrane receptor complex. IL13RA2 was initially considered solely as a decoy receptor which elicited IL13 antagonistic responses, because of its short cytoplasmic tail. However, the phosphorylation of a Tyr-369 allows for the recruitment of phosphatases and kinases enabling IL13-mediated IL13RA2 signalling to occur via STAT6 (P42226) independent pathways. This leads to the subsequent activation of the activator protein 1 (AP-1) complex composed of proteins from the FOS (P01100), JUN (P05412), ATF and JDP families as well as the extracellular signal-related kinase (ERK1/2) to promote tumour invasion, metastasis, and fibrosis through the production of TGFB1 (P01137). TMEM219 facilitates IL13 and IL13RA2 binding and enhances the role of IL13RA2 as mostly, a decoy receptor. IL13RA2 also forms a complex with Chitinase-3-like protein 1 (CHI3L1, P36222) and TMEM219 (CPX-9184). IL13RA2 N-glycosylation is a critical determinant of whether it binds CHI3L1 or IL13; IL13 binding to IL13RA2 is dependent on each of four sites of N-glycosylation in IL13RA2, with increased N-glycosylation resulting in increased IL13 binding and signalling. The over-expression of IL13RA2 in the epidermal and dermal compartments in skin lesions of patients with atopic dermatitis suggests that it attenuates IL13 mediated inflammatory responses.

Properties: IL13, the ligand component of this complex is a proto-typical four-helical bundle short-chain cytokine. The four helices of the cytokine are arranged in an up-down-up-down topology with a beta-sheet formed between residues in the AB-loop and CD-loop. IL13RA2 exists in both a membrane-bound as well as a soluble form generated from enzymatic cleavage by metaloproteinase 8. Both forms of IL13RA2 are capable of exerting decoy functions.

Gene Ontology: negative regulation of inflammatory response (GO:0050728); receptor complex (GO:0043235); regulation of transforming growth factor beta1 production (GO:0032908); positive regulation of ERK1 and ERK2 cascade (GO:0070374); cytokine receptor activity (GO:0004896); apoptotic process (GO:0006915)

Components:
1. IL13 (Interleukin-13, UniProt P35225), 1 copy
2. IL13RA2 (Interleukin-13 receptor subunit alpha-2, UniProt Q14627), 1 copy
3. TMEM219 (Insulin-like growth factor-binding protein 3 receptor, UniProt Q86XT9), 1 copy

Disease: Over-expression of IL-13RA2 is implicated in a number of cancers [MONDO:0004992] such as melanoma, renal cell carcinoma, adrenocortical carcinoma, and variety of brain tumours. A tumour is composed of atypical neoplastic, often pleomorphic cells that invade other tissues. Malignant neoplasms often metastasize to distant anatomic sites and may recur after excision.
Reactome: R-HSA-449798
PDB structures: 3LB6
Evidence: physical interaction evidence used in manual assertion (ECO:0000353); intact:EBI-20559652
References: PMID 20223216, PMID 12642602, PMID 31974500, PMID 31230370, PMID 35464460, PMID 32037147